RHEA:41131: 1-decanoyl-sn-glycero-3-phosphocholine + H2O = 1-decanoyl-sn-glycero-3-phosphate + choline + H(+)

Left side:
- 1-decanoyl-sn-glycero-3-phosphocholine: CHEBI:77726; formula C18H38NO7P, charge 0; SMILES CCCCCCCCCC(=O)OC[C@@H](O)COP(=O)([O-])OCC[N+](C)(C)C
- H2O [water]: CHEBI:15377; formula H2O, charge 0; SMILES O
Right side:
- 1-decanoyl-sn-glycero-3-phosphate [1-decanoyl-sn-glycero-3-phosphate(2−)]: CHEBI:77724; formula C13H25O7P, charge -2; SMILES CCCCCCCCCC(=O)OC[C@@H](O)COP(=O)([O-])[O-]
- choline: CHEBI:15354; formula C5H14NO, charge 1; SMILES C[N+](C)(C)CCO
- H(+) [hydron]: CHEBI:15378; formula H, charge 1; SMILES [H+]
Reaction SMILES (left to right): CCCCCCCCCC(=O)OC[C@@H](O)COP(=O)([O-])OCC[N+](C)(C)C.[H]O[H]>>CCCCCCCCCC(=O)OC[C@@H](O)COP(=O)([O-])[O-].C[N+](C)(C)CCO.[H+]
Status: approved, chemically balanced.
Specific form of: a 1-acyl-sn-glycero-3-phosphocholine + H2O = a 1-acyl-sn-glycero-3-phosphate + choline + H(+) (RHEA:38995)

Enzymes curated in Swiss-Prot (4 proteins, 4 organisms):
- Homo sapiens (Human): ENPP2, Autotaxin (Q13822; physiological direction left-to-right; experimental; PMID:12176993)
- Rattus norvegicus (Rat): Enpp2, Autotaxin (Q64610; physiological direction left-to-right; experimental; PMID:12176993)
- Bos taurus (Bovine): ENPP2, Autotaxin (A1A4K5; physiological direction left-to-right; by similarity)
- Mus musculus (Mouse): Enpp2, Autotaxin (Q9R1E6; physiological direction left-to-right; by similarity)

Literature: PMID:12176993
